Pathway: peptidoglycan biosynthesis
Organism: Brevibacillus brevis (strain 47 / JCM 6285 / NBRC 100599)

Class: Cell wall biogenesis

Member: UDP-N-acetylmuramate--L-alanine ligase, gene murC (BBR47_18260), UniProt C0ZAJ4, EC 6.3.2.8
  UDP-N-acetyl-alpha-D-muramate + L-alanine + ATP = UDP-N-acetyl-alpha-D-muramoyl-L-alanine + ADP + phosphate + H(+) [RHEA:23372]
  Location: Cytoplasm
  Function: Cell wall formation.
  Evidence for the pathway: by sequence model
